Organism: Homo sapiens
Source: Wang, location

Members (27):
1. AP2B1, AP2S1, APBA1, ARFGAP1, ARFGEF2, CASKIN1, CLTA, CPLX1, DNM1, DOC2A, RAB3A, RIMS1, RPH3A, SH3GL2, SNAP25, SNAPIN, SNPH, STX3, STXBP1, STXBP6, SV2A, SYN1, SYP, SYT1, UNC13B, VAMP1, VAPA

Category: Vesicle